An enzyme class
Reactions measured:
- H2O + L-Histidinol phosphate <-> Phosphate + L-Histidinol
- Mg2+ + HisB-N <-> Enzyme-Mg2+ complex
- Ca2+ + HisB-N <-> Enzyme-Ca2+ complex

EC 3.1.3.15, histidinol-phosphatase (SABIO-RK enzyme)
Other names: L-histidinol-phosphate phosphohydrolase; histidinol phosphate phosphatase; L-histidinol phosphate phosphatase; histidinolphosphate phosphatase; HPpase; histidinolphosphatase
Class: Hydrolases > Acting on ester bonds > Phosphoric monoester hydrolases